LISTER_DDC_UP
Arabidopsis thaliana, PlantGSEA

Ddc upregulated (TableS10 PubmedID:18423832)

Collection: Literature

Genes (278):
ABCG26, ABCG28, ADF7, AFH14, AGL104, AGP11, AGP23, AGP31, AGP40, AGP6, AGP9, ALIS5, AT1G02350, AT1G04670, AT1G04770, AT1G04880, AT1G05577, AT1G06880, AT1G07120, AT1G08005, AT1G08530, AT1G08940, AT1G09130, AT1G15415, AT1G18960,
AT1G20130, AT1G20150, AT1G24147, AT1G24600, AT1G26235, AT1G26290, AT1G28305, AT1G28610, AT1G31335, AT1G32570, AT1G33370, AT1G33840, AT1G33850, AT1G34095, AT1G34315, AT1G35183, AT1G36920, AT1G43630, AT1G49475, AT1G51410, AT1G52680, AT1G54530, AT1G54620, AT1G56610, AT1G57550,
AT1G66235, AT1G66250, AT1G72720, AT1G73620, AT1G74010, AT1G78480, AT1G80470, AT2G16505, AT2G16760, AT2G17295, AT2G18420, AT2G22805, AT2G23093, AT2G24370, AT2G24600, AT2G24615, AT2G25250, AT2G26810, AT2G27790, AT2G30630, AT2G31425, AT2G33690, AT2G34355, AT2G34655, AT2G35290,
AT2G35387, AT2G38240, AT2G46455, AT3G01250, AT3G03080, AT3G04485, AT3G05250, AT3G05570, AT3G07340, AT3G07850, AT3G11825, AT3G12170, AT3G13240, AT3G13857, AT3G14040, AT3G14190, AT3G19310, AT3G21910, AT3G23460, AT3G24480, AT3G25410, AT3G28770, AT3G28790, AT3G28820, AT3G28980,
AT3G29639, AT3G44765, AT3G46750, AT3G48970, AT3G50390, AT3G50810, AT3G55690, AT3G56590, AT3G59455, AT3G62460, AT4G00530, AT4G08960, AT4G10260, AT4G10265, AT4G10270, AT4G10650, AT4G11177, AT4G16640, AT4G17690, AT4G18670, AT4G19430, AT4G19645, AT4G20160, AT4G22390, AT4G25040,
AT4G26365, AT4G26990, AT4G32630, AT4G34790, AT4G36600, AT5G01760, AT5G01990, AT5G02580, AT5G02720, AT5G03090, AT5G03600, AT5G03880, AT5G05070, AT5G08250, AT5G10310, AT5G10760, AT5G11970, AT5G13380, AT5G14920, AT5G15780, AT5G19580, AT5G22860, AT5G23850, AT5G25530, AT5G25570,
AT5G26220, AT5G26270, AT5G26790, AT5G28010, AT5G35480, AT5G36260, AT5G36930, AT5G38070, AT5G39870, AT5G39890, AT5G41830, AT5G42170, AT5G42765, AT5G46200, AT5G46650, AT5G48210, AT5G50040, AT5G50930, AT5G52070, AT5G52750, AT5G52760, AT5G53830, AT5G54710, AT5G54720, AT5G55050,
AT5G55560, AT5G59470, AT5G62065, AT5G62210, AT5G62750, AT5G66005, AT5G67410, AtATG18a, ATG8G, ATMG00630, ATPMEPCRB, ATSAC1B, ATSDI1, BNQ2, BNS, C/VIF2, Cand7, CAX7, CDT1A, CEG, CHIA, CHX15, CML38, CNGC8, CPK29,
CYP71A24, CYP71B31, CYP91A2, D6PK, DWF4, ELF5, ERMO2, ESM1, EXPA24, FLA8, FLC, FLR1, GALS1, GC1, GH9B13, GLOX1, GNL2, GRF12, GRP20, GRP23, GT18, HB24, HKT1, INVH, KAN2,
KCS2, KCS20, LCR17, LCR25, LCR32, LCR34, LCR66, LSU3, MCC1, MGDC, MGH3, MIR171a, MIR824, MPK5, MRD1, MYR2, NDB3, NIP4;1, PAD4, PLA2-BETA, PLA2-DELTA, PLIM2b, PRA1.B2, PRMT4A, PRP2,
PRP4, QQS, RALF1, RALFL15, RALFL20, RALFL30, RHD2, RIC7, RING1, ROPGEF8, RPB5E, SARD1, SCRL16, SCRL18, SCRL20, SDC, SIB2, SNOR108, SNOR95, SUMO5, SYP131, TIP5;1, TT5, U6-26, VHA-E2,
WRKY46, XBAT34, ZML2
